Type: protein
Organism: Homo sapiens

Curated causal relations that act on it:
1. CTNND1 (Catenin delta-1) up-regulates [this protein] by binding.
  Evidence (PMID 22946057; Homo sapiens): We demonstrate that p120-catenin participates in the stimulation of rac1 activity, binding directly to this protein. In addition we show that [this protein] also binds to p120-catenin and is required for rac1 activation and for beta-catenin translocation to the nucleus.[this protein] And rac1 association with p120-catenin was modulated by phosphorylation of this protein, which was stimulated upon serine/threonine phosphorylation by ck1 and inhibited by tyrosine phosphorylation by src or fyn
2. EGFR (Epidermal growth factor receptor) up-regulates [this protein] by phosphorylation at Tyr142 (TENDDDVyRSLEELA), Tyr159 (HDLGEDIyDCVPCED), Tyr172 (EDGGDDIyEDIIKVE).
  Evidence (PMID 12454019; Homo sapiens): To understand the mechanism of egf-dependent [this protein] activation, we examined first the egf-dependent phosphorylation sites on [this protein] and the nature of interaction of [this protein] with the activated egf receptor. Based on our in vitro and in vivo data all three tyrosine residues (142, 159, and 172) in the n-terminal domain of [this protein] can be phosphorylated by the egf receptor.
3. NTRK2 (BDNF/NT-3 growth factors receptor) up-regulates the activity of [this protein] by phosphorylation.
  Evidence (PMID 21880903; Homo sapiens): Finally, the TrkB kinase dependent increase in P-Y172 [this protein] was largely independent of the [this protein] SH2 domain (XREF_FIG, right), which was previously shown to be important for activation by Eph receptors. These findings reveal a strong kinase independent binding mechanism between Vav and TrkB in cells, and suggest that activation of TrkB kinase activity stimulates [this protein] tyrosine phosphorylation and GEF activity.
4. SRC (Proto-oncogene tyrosine-protein kinase Src) up-regulates the activity of [this protein] by phosphorylation.
  Evidence (PMID 11448999; Homo sapiens): Since we find that [this protein] is necessary for cell spreading and Src activity is necessary for [this protein] activation of Rac and lamellipodia formation, our data suggest a model of Rac activation by integrins that depends on Src phosphorylation of [this protein]. We did not detect increased Rac activation when [this protein] was cotransfected with activated Src, although [this protein] tyrosine phosphorylation was increased (data not shown), indicating that endogenous Src activity is sufficient to fully activate [this protein].

Regulated entity: VAV2
Identifier: P52735
Protein name: Guanine nucleotide exchange factor VAV2